Organism: Homo sapiens
Source: Almen2009, classes

Members (7):
113, ERVK-19, ERVK-21, ERVK-25, ERVK-8, ERVK-9, HERVK

Category: HERV3;Other